Organism: Pyrobaculum aerophilum str. IM2
Source: RegPrecise 3
Regulator type: Transcription factor
Size: 12 genes in 3 operons
Method: comparative genomics reconstruction; positions are relative to the first gene's start codon

Regulated operons:
- btuF-btuC. Site: TAATGGAGGATTCTCCAGCT at -21 (score 4.5). Genes: btuF (PAE0367): Vitamin B12 ABC transporter, B12-binding component BtuF; btuC (PAE0366): Vitamin B12 ABC transporter, permease component BtuC.
- cbiE-cbiG. Site: TAGTGGAAAAAAATCCTATA at -89 (score 5). Genes: cbiE (PAE0340): Cobalt-precorrin-6y C5-methyltransferase (EC 2.1.1.-); cbiG (PAE0339): Cobalamin biosynthesis protein CbiG.
- PAE0341-cbtA-cbiC-cbiH-cbiD-cbiT-cbiL-cbiF. Site: TATAGGATTTTTTTCCACTA at -23 (score 5). Genes: PAE0341: hypothetical protein; cbtA (PAE0342): Predicted cobalt transporter CbtA; cbiC (PAE0343): Cobalt-precorrin-8x methylmutase (EC 5.4.1.2); cbiH (PAE0344): Cobalt-precorrin-3b C17-methyltransferase; cbiD (PAE0346): Cobalt-precorrin-6 synthase, anaerobic; cbiT (PAE0347): Cobalt-precorrin-6y C15-methyltransferase [decarboxylating] (EC 2.1.1.-); cbiL (PAE0348): Cobalt-precorrin-2 C20-methyltransferase (EC 2.1.1.130); cbiF (PAE0349): Cobalt-precorrin-4 C11-methyltransferase (EC 2.1.1.133).

Regulon: CblR regulon
Biological process: Cobalamin biosynthesis
Regulog: CblR - Thermoproteales
